ctl-2, Protein CTL-2 (Caenorhabditis elegans)

Lipid-related gene in the LIPID MAPS Proteome Database (LMP008155). Gene ID 175085. UniProt Q27487.

Synonyms: CELE_Y54G11A.5
Alternate names: Protein CTL-2
EC Number: 1.11.1.6
Catalytic Activity: 2 H(2)O(2) = O(2) + 2 H(2)O. {ECO:0000255 PROSITE-ProRule:PRU10013}.
Cofactor: Name=heme; Xref=ChEBI:CHEBI:30413;
Function: Occurs in almost all aerobically respiring organisms and serves to protect cells from the toxic effects of hydrogen peroxide.
Similarity: Belongs to the catalase family. {ECO:0000305}.
Subcellular Location: Peroxisome {ECO:0000269 PubMed:10335847}.
KEGG pathways: FoxO signaling pathway; Glyoxylate and dicarboxylate metabolism; Peroxisome; Tryptophan metabolism
GO function: catalase activity (IMP); heme binding (IEA); metal ion binding (IEA); peroxidase activity (IMP)
GO process: determination of adult lifespan (IMP); hydrogen peroxide catabolic process (IEA); peroxisome organization (IMP); response to oxidative stress (NAS)
GO component: peroxisome (IDA)
Domains: Catalase active site; Catalase core domain; Catalase haem-binding site; Catalase immune-responsive domain; Catalase, mono-functional, haem-containing; Catalase, mono-functional, haem-containing, clades 1 and 3; Catalase-like domain